Pathway figure: Proposed evolution of pain-related mechanisms in neurons and glia from ancient unicellular responses to injury
Paper: From nociception in aneural animals to human suffering: Toward a comparative biology of pain. Edgar T. Walters, et al. J Exp Biol. 2025 Oct 01;228(19). PMC12834466, F2
Text mining of the figure suggests these Homo sapiens genes: TRPA1, TRPV1, PIEZO2

Caption: This model emphasizes Ca2+- and depolarization-dependent activation of intracellular and extracellular signaling (illustrating the common use of two DAMPs – ATP and glutamate) in neurons and glia. (A) Membrane rupture in ancient unicellular organisms causes release of intracellular molecules (DAMPs), depolarization, and Ca2+ influx that triggers rapid closing of the breach through localized actomyosin contraction and vesicle plugging, followed by repair and protective alterations involving changes in gene expression that change cellular state (Δ state). (B) In early aneural animals, voltage-gated Ca2+ channels link depolarization to Ca2+-dependent exocytosis (secreting molecules that also are DAMPs) while linkage of DAMPs to receptors coupled to Ca2+-permeable ion channels and to GPCRs (often increasing free intracellular Ca2+) enables coordinated multicellular responses to tissue injury and other biologically significant events. (C) After the evolution of neurons and glia, fundamental Ca2 - dependent, DAMP-related, and cellular stress-related mechanisms are conserved in diverse cells in mammalian nociceptive pathways in the periphery (Ci), spinal cord (Cii), and brain (Ciii, cell types not shown). These include nociceptors, diverse interneuronal types, Schwann cells, astrocytes, and microglia, which collectively enable nociceptive information processing, large bidirectional alterations in gain, and in some species pain. Red arrows indicate entry of extracellular Ca2+ into cells. Blue arrows represent release of intercellular signals and detection by plasma membrane receptors. The dashed blue line indicates the polysynaptic pathway from spinal dorsal horn neurons to the brain. Inhibitory and projection neurons are not shown. ATP, adenosine triphosphate; DAMP, damage-associated molecular pattern; Glu, glutamate; GPCR, G protein-coupled receptor; LTP, long-term synaptic potentiation; TRPA1, TRPV1 – types of transient receptor potential ion channels
